EC 3.1.3.25: inositol-phosphate phosphatase (BRENDA) (part 3 of 4)
Reaction: myo-inositol phosphate + H2O = myo-inositol + phosphate

Kim, D.W.; Hong, J.W.; Eum, W.S.; Choi, H.S.; Choi, S.H.; Kim, S.Y.; Lee, B.R.; An, J.J.; Lee, S.H.; Lee, S.R.; Kwon, O.S.; Kwon, H.Y.; Cho, S.W.; Lee, K.S.; Park, J.; Choi, S.Y. Inactivation of brain myo-inositol monophosphate phosphatase by pyridoxal-5'-phosphate (2005), J. Biochem. Mol. Biol., 38, 58-64.
Organisms: Sus scrofa
Natural substrates and products: key enzyme in the phosphoinositide cell-signaling system
Substrates and products: 2-phosphoglycerol + H2O -> glycerol + phosphate; D-myo-inositol 1-phosphate + H2O -> D-myo-inositol + phosphate
Inhibitors (-): pyridoxal-5'-phosphate (inactivates the enzyme by covalent binding to the lysine residue of a specific binding site LQVSQQEDITK at or near the substrate binding site, the substrate D-myo-inositol 1-phosphate protects against the inactivation)
Specific activity: 1.7 µmol/min/mg (purified enzyme)
Source tissue: brain
pH optimum: 7 (assay at)
Temperature optimum: 37 °C (assay at)
Purification: from brain
Names used: IMPP; myo-inositol monophosphate phosphatase

Zheng, W.; Brandish, P.E.; Kolodin, D.G.; Scolnick, E.M.; Strulovici, B. High-throughput cell-based screening using scintillation proximity assay for the discovery of inositol phosphatase inhibitors (2004), J. Biomol. Screen., 9, 132-140.
Organisms: Homo sapiens
Natural substrates and products: the enzyme is involved in development of bipolar disorder
Substrates and products: D-myo-inositol 1-phosphate + H2O -> D-myo-inositol + phosphate
Inhibitors (-): L-690330 (bisphosphonate enzyme inhibitor); L-690488 (a tetrapivaloyloxymethyl ester prodrug of L-690330); Li+; high-throughput cell-based screening using scintillation proximity assay measuring G-protein-coupled receptor activation for evaluation of inhibitory potency of lithium mimetics, overview
Specific activity: scintillation proximity assay development
Source tissue: brain
Application: drug development (the enzyme is a target for development of lithium-mimetic agents for the treatment of bipolar disorder, high-throughput cell-based screening using scintillation proximity assay for the discovery of enzyme inhibitors, overview)
Names used: IMPase; inositol phosphatase

Miller, D.J.; Bashir-Uddin Surfraz, M.; Akhtar, M.; Gani, D.; Allemann, R.K. Removal of the phosphate group in mechanism-based inhibitors of inositol monophosphatase leads to unusual inhibitory activity (2004), Org. Biomol. Chem., 2, 671-688.
Organisms: Bos taurus
Reaction and mechanism: myo-inositol phosphate + H2O = myo-inositol + phosphate (catalytic mechanism and substrate-enzyme interactions, active site residues)
Substrates and products: (-)-(1R,2R,4R,6R)-2,4,6-trihydroxycyclohexyl cyclohexylammonium 1-hydroxyphosphonate + H2O -> ?; (-)-(1R,2R,4R,6R)-2,4,6-trihydroxycyclohexyl-1-hydroxyphosphonate cyclohexylammonium salt + H2O -> ?; D-myo-inositol 1-phosphate + H2O -> D-myo-inositol + phosphate (catalytic mechanism and substrate-enzyme interactions)
Metals and ions: Mg2+ (required, 2 Mg2+ per active site, involved in catalysis)
Inhibitors (-): (-)-(1R,2R,4R,6R)-2,4,6-trihydroxycyclohexyl 1-methylphosphonate (IC50 is 260 mM); (-)-(1R,2R,4R,6R)-6-propyloxy-2,4-dihydroxycyclohexyl 1-ethylphosphonate (competitive inhibition); (-)-(1R,2R,4R,6R)-6-propyloxy-2,4-dihydroxycyclohexyl 1-methylphosphonate (competitive inhibition); (-)-(1S,2R,4R,6R)-6-propyloxycyclohexane-1,2,4-triol (IC50 is about 150 mM); (-)-(1S,2R,4S,6R)-6-(2-aminoethyloxy)cyclohexane-1,2,4-triol (IC50 is 5 mM); (-)-(1S,2R,4S,6R)-6-(2-phenylethyl)amino-2,4-dihydroxycyclohexyl 1-methylphosphonate (IC50 is above 54 mM); (-)-(1S,2R,4S,6R)-6-(2-phenylethyl)aminocyclohexane-1,2,4-triol (IC50 is 6 mM); (-)-(1S,2R,4S,6R)-6-(3-aminopropyloxy)cyclohexane-1,2,4-triol (IC50 is 10 mM); (-)-(1S,2R,4S,6R)-6-(4-phenylbutyl)aminocyclohexane-1,2,4-triol (non-competitive inhibition); (-)-(1S,2R,4S,6R)-6-aminocyclohexane-1,2,4-triol (IC50 is above 50 mM); (-)-(1S,2R,4S,6R)-6-butylaminocyclohexane-1,2,4-triol (non-competitive inhibition in absence of phosphate); (-)-(1S,2R,4S,6R)-6-ethylaminocyclohexane-1,2,4-triol (IC50 is above 50 mM); (-)-(1S,2R,4S,6R)-6-hexylamino-2,4-dihydroxycyclohexyl 1-methylphosphonate (IC50 is 1.3 mM); (-)-(1S,2R,4S,6R)-6-hexylaminocyclohexane-1,2,4-triol (uncompetitive inhibition); (-)-(1S,2R,4S,6R)-6-hexyloxycyclohexane-1,2,4-triol (IC50 is about 10 mM); (-)-(1S,2R,4S,6R)-6-methylamino-2,4-dihydroxycyclohexyl 1-methylphosphonate (IC50 is above 8 mM); (-)-(1S,2R,4S,6R)-6-octylaminocyclohexane-1,2,4-triol (IC50 is 4 mM); (-)-(1S,2R,4S,6R)-6-[4-(2-hydroxyphenyloxy)butyloxy]cyclohexane-1,2,4-triol (competitive inhibition); (-)-(1S,2R,4S,6R)-6-[N-(4-phenylbutyl)-N-(2-aminoethyl)-amino]cyclohexane-1,2,4-triol [hydrochloride salt] (IC50 is 9 mM); Li+; potency and structural features of product-like inhibitors, inhibitory mechanism, overview; myo-inositol (non-competitive inhibition)
Ki: 0.04 mM for (-)-(1R,2R,4R,6R)-6-propyloxy-2,4-dihydroxycyclohexyl 1-methylphosphonate (pH 8.0, 25°C); 0.16 mM for (-)-(1R,2R,4R,6R)-6-propyloxy-2,4-dihydroxycyclohexyl 1-ethylphosphonate (pH 8.0, 25°C); 0.3 mM for (-)-(1S,2R,4S,6R)-6-hexylaminocyclohexane-1,2,4-triol (pH 8.0, 25°C); 0.3 mM for (-)-(1S,2R,4S,6R)-6-butylaminocyclohexane-1,2,4-triol (pH 8.0, 25°C); 4 mM for (-)-(1S,2R,4S,6R)-6-[4-(2-hydroxyphenyloxy)butyloxy]cyclohexane-1,2,4-triol (pH 8.0, 25°C); 9 mM for (-)-(1S,2R,4S,6R)-6-(4-phenylbutyl)aminocyclohexane-1,2,4-triol (pH 8.0, 25°C)
IC50: 1.3 mM for (-)-(1S,2R,4S,6R)-6-hexylamino-2,4-dihydroxycyclohexyl 1-methylphosphonate (IC50 is 1.3 mM); 4 mM for (-)-(1S,2R,4S,6R)-6-octylaminocyclohexane-1,2,4-triol (IC50 is 4 mM); 5 mM for (-)-(1S,2R,4S,6R)-6-(2-aminoethyloxy)cyclohexane-1,2,4-triol (IC50 is 5 mM); 6 mM for (-)-(1S,2R,4S,6R)-6-(2-phenylethyl)aminocyclohexane-1,2,4-triol (IC50 is 6 mM); 8 mM for (-)-(1S,2R,4S,6R)-6-methylamino-2,4-dihydroxycyclohexyl 1-methylphosphonate (IC50 is above 8 mM); 9 mM for (-)-(1S,2R,4S,6R)-6-[N-(4-phenylbutyl)-N-(2-aminoethyl)-amino]cyclohexane-1,2,4-triol [hydrochloride salt] (IC50 is 9 mM); 10 mM for (-)-(1S,2R,4S,6R)-6-(3-aminopropyloxy)cyclohexane-1,2,4-triol (IC50 is 10 mM); 10 mM for (-)-(1S,2R,4S,6R)-6-hexyloxycyclohexane-1,2,4-triol (IC50 is about 10 mM); 50 mM for (-)-(1S,2R,4S,6R)-6-aminocyclohexane-1,2,4-triol (IC50 is above 50 mM); 50 mM for (-)-(1S,2R,4S,6R)-6-ethylaminocyclohexane-1,2,4-triol (IC50 is above 50 mM); 54 mM for (-)-(1S,2R,4S,6R)-6-(2-phenylethyl)amino-2,4-dihydroxycyclohexyl 1-methylphosphonate (IC50 is above 54 mM); 150 mM for (-)-(1S,2R,4R,6R)-6-propyloxycyclohexane-1,2,4-triol (IC50 is about 150 mM); 260 mM for (-)-(1R,2R,4R,6R)-2,4,6-trihydroxycyclohexyl 1-methylphosphonate (IC50 is 260 mM)
KM: 0.025 mM for (-)-(1R,2R,4R,6R)-2,4,6-trihydroxycyclohexyl-1-hydroxyphosphonate cyclohexylammonium salt (pH 8.0, 25°C); 0.1 mM for D-myo-Inositol 1-phosphate (pH 8.0, 25°C)
Specific activity: different assay methods, overview
Source tissue: brain; commercial preparation (from brain)
pH optimum: 8 (assay at)
Temperature optimum: 25 °C (assay at)
Names used: IMPase; myo-inositol-phosphatase

Fukuda, C.; Kawai, S.; Murata, K. NADP(H) phosphatase activities of archaeal inositol monophosphatase and eubacterial 3-phosphoadenosine 5-phosphate phosphatase (2007), Appl. Environ. Microbiol., 73, 5447-5452.
Organisms: Archaeoglobus fulgidus, Escherichia coli, Methanocaldococcus jannaschii
Protein: suhB (O30298) [Archaeoglobus fulgidus]
Substrates and products: 2'-AMP + H2O -> adenosine + phosphate [Methanocaldococcus jannaschii, Archaeoglobus fulgidus]; 2'-phosphoadenosine 5'-phosphate + H2O -> ? [Methanocaldococcus jannaschii, Archaeoglobus fulgidus]; D-fructose 1-phosphate + H2O -> D-fructose + phosphate [Methanocaldococcus jannaschii, Archaeoglobus fulgidus]; D-glucose 1-phosphate + H2O -> D-glucose + phosphate [Methanocaldococcus jannaschii, Archaeoglobus fulgidus]; D-myo-inositol 1,4-bisphosphate + H2O -> ? [Methanocaldococcus jannaschii, Archaeoglobus fulgidus]; D-myo-inositol 1-phosphate + H2O -> D-myo-inositol + phosphate [Escherichia coli, Methanocaldococcus jannaschii, Archaeoglobus fulgidus]; D-myo-inositol 2-phosphate + H2O -> D-myo-inositol + phosphate [Methanocaldococcus jannaschii, Archaeoglobus fulgidus]; D-myo-inositol-1,4,5-triphosphate, D-glucose 6-phosphate, D-fructose 6-phosphate, NAD+, FMN+, bis-p-nitrophenyl diphosphate, ADP and ATP are no substrates [Methanocaldococcus jannaschii, Archaeoglobus fulgidus]; the enzyme also exhibits high phosphatase activities toward NADP(H) and toward 2'-AMP and 2'-phosphoadenosine 5'-phosphate, but not toward 3'-AMP, 3'-phosphoadenosine 5'-phosphate, and 5'-AMP [Methanocaldococcus jannaschii, Archaeoglobus fulgidus]; p-nitrophenyl phosphate + H2O -> p-nitrophenol + phosphate [Methanocaldococcus jannaschii, Archaeoglobus fulgidus]
Metals and ions: Li+ (127% activity in the presence of 500 mM Li+) [Methanocaldococcus jannaschii]
Inhibitors (-): LiCl [Archaeoglobus fulgidus, Escherichia coli]
IC50: 30 mM for LiCl [Escherichia coli, Archaeoglobus fulgidus]
KM: 0.18 mM for D-myo-Inositol 1-phosphate [Archaeoglobus fulgidus]; 1.02 mM for D-myo-Inositol 1-phosphate [Methanocaldococcus jannaschii]
kcat: 4.1 s-1 for D-myo-Inositol 1-phosphate [Methanocaldococcus jannaschii]; 28.7 s-1 for D-myo-Inositol 1-phosphate [Archaeoglobus fulgidus]
Subunits: dimer [Methanocaldococcus jannaschii, Archaeoglobus fulgidus]
Molecular weight: 28000 Da (SDS-PAGE) [Archaeoglobus fulgidus]; 28600 Da (SDS-PAGE) [Methanocaldococcus jannaschii]
Cloning: expressed in Escherichia coli BL21(DE3) cells [Methanocaldococcus jannaschii]; expressed in Escherichia coli Origami B(DE3) cells [Archaeoglobus fulgidus]; expressed in Escherichia coli strain K-12 AG1 [Escherichia coli]
Purification: Toyopearl Super Q-650S column chromatography, phenyl-Sepharose column chromatography, ultracentrifugation, and Sephacryl S-200 gel filtration [Methanocaldococcus jannaschii]; Toyopearl Super Q-650S column chromatography, ultracentrifugation, and Sephacryl S-200 gel filtration [Archaeoglobus fulgidus]
Names used: AF2372 (exhibits NADP(H) phosphatase and fructose-1,6-bisphosphatase activities in addition to inositol monophosphatase activitity, but not 3'-phosphoadenosine 5'-phosphate phosphatase activity) [Archaeoglobus fulgidus]; IMPase [Escherichia coli, Methanocaldococcus jannaschii, Archaeoglobus fulgidus]; inositol phosphatase [Escherichia coli, Methanocaldococcus jannaschii, Archaeoglobus fulgidus]; MJ0109 (exhibits NADP(H) phosphatase and fructose-1,6-bisphosphatase activities in addition to the inositol monophosphatase activity, but not 3'-phosphoadenosine 5'-phosphate phosphatase activity) [Methanocaldococcus jannaschii]; SuhB [Escherichia coli]

Islas-Flores, I.; Villanueva, M.A. Inositol-1 (or 4)-monophosphatase from Glycine max embryo axes is a phosphatase with broad substrate specificity that includes phytate dephosphorylation (2007), Biochim. Biophys. Acta, 1770, 543-550.
Organisms: Glycine max
Substrates and products: ATP + H2O -> ADP + phosphate; D-myo-inositol 1,2,3,4,5,6-hexakisphosphate + H2O -> D-myo-inositol 1,2,3,4,5-pentakisphosphate + phosphate; D-myo-inositol 1-phosphate + H2O -> D-myo-inositol + phosphate; diphosphate + H2O -> 2 phosphate; does not hydrolyze p-nitrophenyl phosphate, ADP, AMP or D-glucose 6-phosphate
Metals and ions: Ca2+ (activates); Co2+ (activates); Cu2+ (activates); Mg2+ (activates)
Inhibitors (-): Li+; not inhibited by butanedione monoxime, or orthovanadate; NaF
KM: 0.235 mM for diphosphate (at 37°C, in 25 mM phosphate buffer with 2 mM dithiothreitol (pH 7.0) and 2 mM MgCl2)
Specific activity: 4.37 µmol/min/mg (total cell extract, at 37°C, using sodium diphosphate supplemented with MgCl2 as a substrate); 375.6 µmol/min/mg (after 85.94fold purification, at 37°C, using sodium diphosphate supplemented with MgCl2 as a substrate)
Source tissue: embryo; hypocotyl
Molecular weight: 29000 Da (SDS-PAGE)
pH optimum: 7.4
Temperature optimum: 37 °C
pI: 5.9 (isoelectric focusing)
Thermal stability: 37-80 °C
Purification: Sephacryl S-300 gel filtration, hydroxyapatite column chromatography, and DEAE-Sephacel column chromatography
Names used: IMPase; inositol-1(or 4)-monophosphatase

Caselli, A.; Casolaro, M.; Ranaldi, F.; Manao, G.; Camici, G.; Giachetti, E. Kinetic mechanism of the Zn-dependent aryl-phosphatase activity of myo-inositol-1-phosphatase (2007), Biophys. Chem., 125, 435-443.
Organisms: Bos taurus
Substrates and products: D-myo-inositol 1-phosphate + H2O -> D-myo-inositol + phosphate; p-nitrophenyl phosphate + H2O -> p-nitrophenol + phosphate (the reaction is only catalyzed in the presence of ZnCl2 at acidic pH)
Names used: myo-inositol-1-phosphatase; myo-inositol-1-phosphatase/aryl-phosphatase (exhibits also Zn-dependent aryl-phosphatase activity at acidic pH)

Brown, A.K.; Meng, G.; Ghadbane, H.; Scott, D.J.; Dover, L.G.; Nigou, J.; Besra, G.S.; Fuetterer, K. Dimerization of inositol monophosphatase Mycobacterium tuberculosis SuhB is not constitutive, but induced by binding of the activator Mg2+ (2007), BMC Struct. Biol., 7, 55.
Organisms: Mycobacterium tuberculosis
Substrates and products: glycerol 2-phosphate + H2O -> glycerol + phosphate; L-myo-inositol 1-phosphate + H2O -> L-myo-inositol + phosphate
Metals and ions: Li+ (activates only in the presence of Mg2+); Mg2+ (activator)
Inhibitors (-): Li+ (inhibitory, but can amplify the effect of Mg2+)
Subunits: dimer (2 * 30508, analytical ultracentrifugation, dimer in the presence of Mg2+ and in the crystal); monomer (1 * 30508, analytical ultracentrifugation, SuhB is predominantly monomeric in the absence of the physiological activator Mg2+)
Molecular weight: 30508 Da (1 * 30508, analytical ultracentrifugation, SuhB is predominantly monomeric in the absence of the physiological activator Mg2+); 30508 Da (2 * 30508, analytical ultracentrifugation, dimer in the presence of Mg2+ and in the crystal); 30510 Da (analytical ultracentrifugation)
Crystal structure: hanging drop vapour diffusion method with in 10-14% (v/v) 2-methyl-2,4-pentanediol, 0.1 M tri-sodium citrate, pH 5.6, and 0.2 M ammonium acetate
Cloning: expressed in Escherichia coli
Purification: Sephacryl S200-HR gel filtration
Names used: IMPase; inositol monophosphatase; myo-inositol-1-phosphate phosphohydrolase; SuhB

Stieglitz, K.A.; Roberts, M.F.; Li, W.; Stec, B. Crystal structure of the tetrameric inositol 1-phosphate phosphatase (TM1415) from the hyperthermophile, Thermotoga maritima (2007), FEBS J., 274, 2461-2469.
Organisms: Thermotoga maritima
Protein: suhB (O33832)
Substrates and products: glycerol 2-phosphate + H2O -> glycerol + phosphate; L-myo-inositol 1-phosphate + H2O -> L-myo-inositol + phosphate
Subunits: tetramer (x-ray crystallography)
Crystal structure: standing drop vapour diffusion method with 15% (w /v) PEG 4000, 15% (v /v) PEG 400, 0.2 M MgSO4, and 50 mM (NH4)2SO4, in 50 mM cacodylate buffer, pH 8
Cloning: expressed in Escherichia coli
Purification: Sepharose Q FF column chromatography
Names used: IMPase; inositol 1-phosphate phosphatase; TM1415 (exhibits dual specificity with both IMPase and fructose-1,6-bisphosphatase activities)

Tanizawa, Y.; Kuhara, A.; Inada, H.; Kodama, E.; Mizuno, T.; Mori, I. Inositol monophosphatase regulates localization of synaptic components and behavior in the mature nervous system of C. elegans (2006), Genes Dev., 20, 3296-3310.
Organisms: Caenorhabditis elegans
Substrates and products: D-myo-inositol 1-phosphate + H2O -> D-myo-inositol + phosphate
Inhibitors (-): LiCl
Source tissue: neuron (required in central interneurons of the mature nervous system for correct localization of synaptic components and thus for normal behavior)
Names used: IMPase; inositol monophosphatase; TTX-7

Wang, Y.; Stieglitz, K.A.; Bubunenko, M.; Court, D.L.; Stec, B.; Roberts, M.F. The structure of the R184A mutant of the inositol monophosphatase encoded by suhB and implications for its functional interactions in Escherichia coli (2007), J. Biol. Chem., 282, 26989-26996.
Organisms: Escherichia coli
Protein: suhB (P0ADG4)
Substrates and products: D-myo-inositol 1-phosphate + H2O -> D-myo-inositol + phosphate (preferred substrate)
Activators (+): Mn2+ (activating)
KM: 0.06 mM for D-myo-Inositol 1-phosphate (mutant enzyme V249A, in 50 mM Tris-HCl with 8 mM MgCl2, pH 8.0, at 37°C); 0.11 mM for D-myo-Inositol 1-phosphate (wild type enzyme, in 50 mM Tris-HCl with 8 mM MgCl2, pH 8.0, at 37°C); 0.13 mM for D-myo-Inositol 1-phosphate (mutant enzyme R121A, in 50 mM Tris-HCl with 8 mM MgCl2, pH 8.0, at 37°C); 0.13 mM for D-myo-Inositol 1-phosphate (mutant enzyme R248A, in 50 mM Tris-HCl with 8 mM MgCl2, pH 8.0, at 37°C); 0.16 mM for D-myo-Inositol 1-phosphate (mutant enzyme R183A, in 50 mM Tris-HCl with 8 mM MgCl2, pH 8.0, at 37°C); 0.17 mM for D-myo-Inositol 1-phosphate (mutant enzyme H98F, in 50 mM Tris-HCl with 8 mM MgCl2, pH 8.0, at 37°C); 0.29 mM for D-myo-Inositol 1-phosphate (mutant enzyme R184A, in 50 mM Tris-HCl with 8 mM MgCl2, pH 8.0, at 37°C)
kcat: 0.165 s-1 for D-myo-Inositol 1-phosphate (mutant enzyme K251A, in 50 mM Tris-HCl with 8 mM MgCl2, pH 8.0, at 37°C); 0.175 s-1 for D-myo-Inositol 1-phosphate (mutant enzyme V249A, in 50 mM Tris-HCl with 8 mM MgCl2, pH 8.0, at 37°C); 0.199 s-1 for D-myo-Inositol 1-phosphate (mutant enzyme R199A, in 50 mM Tris-HCl with 8 mM MgCl2, pH 8.0, at 37°C); 0.267 s-1 for D-myo-Inositol 1-phosphate (mutant enzyme R248A, in 50 mM Tris-HCl with 8 mM MgCl2, pH 8.0, at 37°C); 0.357 s-1 for D-myo-Inositol 1-phosphate (mutant enzyme R184I, in 50 mM Tris-HCl with 8 mM MgCl2, pH 8.0, at 37°C); 0.369 s-1 for D-myo-Inositol 1-phosphate (mutant enzyme R121A, in 50 mM Tris-HCl with 8 mM MgCl2, pH 8.0, at 37°C); 0.49 s-1 for D-myo-Inositol 1-phosphate (wild type enzyme, in 50 mM Tris-HCl with 8 mM MgCl2, pH 8.0, at 37°C); 0.504 s-1 for D-myo-Inositol 1-phosphate (mutant enzyme H98F, in 50 mM Tris-HCl with 8 mM MgCl2, pH 8.0, at 37°C); 0.747 s-1 for D-myo-Inositol 1-phosphate (mutant enzyme R183A, in 50 mM Tris-HCl with 8 mM MgCl2, pH 8.0, at 37°C); 1.183 s-1 for D-myo-Inositol 1-phosphate (mutant enzyme R184A, in 50 mM Tris-HCl with 8 mM MgCl2, pH 8.0, at 37°C); 6.08 s-1 for D-myo-Inositol 1-phosphate (mutant enzyme H98F, in 50 mM Tris-HCl with 8 mM MgCl2, pH 8.0, at 37°C); 6.08 s-1 for D-myo-Inositol 1-phosphate (mutant enzyme R183A, in 50 mM Tris-HCl with 8 mM MgCl2, pH 8.0, at 37°C); 6.08 s-1 for D-myo-Inositol 1-phosphate (mutant enzyme R184A, in 50 mM Tris-HCl with 8 mM MgCl2, pH 8.0, at 37°C)
Variants: G173V (loss of sensitivity to RNA pol binding); H98F (slightly increased kcat value compared to the wild type enzyme); K251A (decreased kcat value compared to the wild type enzyme); L96F/R184I (loss of sensitivity to RNA pol binding); R121A (slightly decreased kcat value compared to the wild type enzyme); R183a (increased kcat value compared to the wild type enzyme); R184A (shift of the monomer-dimer equilibrium toward monomer); R184I (loss of sensitivity to RNA pol binding); R199A (decreased kcat value compared to the wild type enzyme); R248A (strongly increased kcat value compared to the wild type enzyme); V249A (decreased kcat value compared to the wild type enzyme)
Subunits: dimer (x-ray crystallography)
Crystal structure: the mutant protein R184A, which has equivalent IMPase activity to native SuhB, crystallizes under three different conditions: (1) 0.2 M ammonium iodide, 20% PEG 3350, pH6.2, (2) 0.2 M potassium acetate, 20% PEG 3350, pH 7.8, and (3) 0.2 M ammonium acetate, 20% PEG 3350, pH 7.1
Cloning: expressed in Escherichia coli BL21(DE3) cells
Purification: Sephadex Q-Sepharose fast flow column chromatography
Names used: IMPase; inositol monophosphatase; SuhB

Ohnishi, T.; Ohba, H.; Seo, K.C.; Im, J.; Sato, Y.; Iwayama, Y.; Furuichi, T.; Chung, S.K.; Yoshikawa, T. Spatial expression patterns and biochemical properties distinguish a second myo-inositol monophosphatase IMPA2 from IMPA1 (2007), J. Biol. Chem., 282, 637-646.
Organisms: Mus musculus
Protein: Impa1 (O55023), Impa2 (Q91UZ5) (Impa1 (O55023): IMPA1; Impa2 (Q91UZ5): IMPA2)
Substrates and products: alpha-D-glucose 1-phosphate -> alpha-D-glucose + phosphate (IMPA1 shows intermediate activity towards alpha-D-glucose 1-phosphate, whereas IMPA2 shows significantly lower affinity); D-myo-inositol 1-phosphate + H2O -> D-myo-inositol + phosphate (IMPA1 shows strong activity towards D-myo-inositol 1-phosphate, whereas IMPA2 shows significantly lower affinity); scyllo-inositol 1-phosphate + H2O -> scyllo-inositol + phosphate (IMPA1 shows strong activity towards scyllo-inositol 1-phosphate, whereas IMPA2 shows almost no affinity)
Metals and ions: Mg2+ (required); the enzyme shows weaker or almost no activity when Mg2+ is replaced by Ca2+, Mn2+, Na+, or K+ (2 mM each)
Inhibitors (-): Li+
IC50: 0.7 mM for Li+ (IMPA1, in the presence of 2 mM MgCl2); 25 mM for Li+ (IMPA2, in the presence of 2 mM MgCl2)
Localisation: cytosol
Source tissue: brain; brain cortex; cerebellum; heart; hippocampus; kidney; liver; olfactory bulb; pancreas; small intestine; spleen; testis
Variants: D104N (IMPA2 mutant, no activity); D93N (IMPA1 mutant, no activity)
Subunits: homodimer (x-ray crystallography)
Molecular weight: 70000 Da (SDS-PAGE)
pH optimum: 7-7.5 (IMPA1); 7.5-8 (IMPA2)
pH stability: 8 (the activity of IMPA1 drops to 30% at pH 8.0)
Cloning: expressed in HEK-293T cells
Names used: IMPA1; IMPA2; IMPase; myo-inositol monophosphatase

Miller, D.J.; Allemann, R.K. myo-inositol monophosphatase: a challenging target for mood stabilising drugs (2007), Mini Rev. Med. Chem., 7, 107-113.
Organisms: Homo sapiens
Substrates and products: alpha-D-galactose 1-phosphate + H2O -> alpha-D-galactose + phosphate; D-erythrose 4-phosphate + H2O -> D-erythrose + phosphate; D-fructose 1,6-bisphosphate + H2O -> D-fructose 6-phosphate + phosphate; D-fructose 1-phosphate + H2O -> D-fructose + phosphate; D-fructose 6-phosphate + H2O -> D-fructose + phosphate; D-glucose 6-phosphate + H2O -> D-glucose + phosphate; D-myo-inositol 1-phosphate + H2O -> D-myo-inositol + phosphate; D-ribose 5-phosphate + H2O -> D-ribose + phosphate; D-xylose 5-phosphate + H2O -> D-xylose + phosphate
Metals and ions: Mg2+ (cofactor requirement for 3 Mg2+ ions)
Inhibitors (-): (1R,2R,4R,6R)-2,4-dihydroxy-6-[4-(2-hydroxyphenyl)butoxy]cyclohexyl phosphate; (1S,2R,4S,6R)-6-(butylamino)cyclohexane-1,2,4-triol; (phenylmethanediyl)bis(phosphonic acid); 1-(4-hydroxyphenyloxy)ethane-1,1-bisphosphonic acid; 2,3,7-trihydroxycyclohepta-2,4,6-trien-1-one; Li+
Ki: 0.3 mM for (1S,2R,4S,6R)-6-(butylamino)cyclohexane-1,2,4-triol
IC50: 0.00007 mM for (1R,2R,4R,6R)-2,4-dihydroxy-6-[4-(2-hydroxyphenyl)butoxy]cyclohexyl phosphate; 0.0002 mM for 1-(4-hydroxyphenyloxy)ethane-1,1-bisphosphonic acid; 0.0002 mM for (phenylmethanediyl)bis(phosphonic acid); 0.0008 mM for 2,3,7-trihydroxycyclohepta-2,4,6-trien-1-one
Subunits: homodimer
Molecular weight: 60000 Da (SDS-PAGE)
Names used: IMPase; myo-inositol monophosphatase

Patra, B.; Ghosh Dastidar, K.; Maitra, S.; Bhattacharyya, J.; Majumder, A.L. Functional identification of sll1383 from Synechocystis sp PCC 6803 as L-myo-inositol 1-phosphate phosphatase (EC 3.1.3.25): molecular cloning, expression and characterization (2007), Planta, 225, 1547-1558.
Organisms: Synechocystis sp.
Protein: strain PCC 6803
Substrates and products: DL-myo-inositol 1-phosphate + H2O -> DL-myo-inositol + phosphate
Metals and ions: Mg2+ (optimal activation effect at 3 mM)
Inhibitors (-): Li+; Na+, K+, NH4+ have no significant effect on the enzyme activity
IC50: 6 mM for Li+ (in the presence of 3 mM MgCl2 in 50 mM Tris-Cl (pH 8), at 42°C)
KM: 0.0034 mM for DL-myo-inositol 1-phosphate (in the presence of 3 mM MgCl2 in 50 mM Tris-Cl (pH 8), at 42°C)
Molecular weight: 32000 Da (SDS-PAGE, recombinant enzyme)
pH optimum: 8 (in 50 mM Tris-Cl buffer)
Temperature optimum: 42 °C (optimally active at about 42°C)
Temperature range: 45-50 °C (more than 30% and 50% of the maximal activity is reduced at 45°C and 50°C, respectively)
pH stability: 6-9.5 (about 50% of the maximum activity is retained at pH 6.0 and pH 9.5)
Thermal stability: 37 °C (at 37°C IMPase activity of sll1383 shows about 45% of the activity observed at 42°C)
Cloning: expressed in Escherichia coli BL-21 (DE3) cells
Purification: Q-Sepharose fast flow column chromatography
Names used: IMPase; L-myo-inositol 1-phosphate phosphatase; myo-inositol 1 (or 4) monophosphatase; sll1383

Arai, R.; Ito, K.; Ohnishi, T.; Ohba, H.; Akasaka, R.; Bessho, Y.; Hanawa-Suetsugu, K.; Yoshikawa, T.; Shirouzu, M.; Yokoyama, S. Crystal structure of human myo-inositol monophosphatase 2, the product of the putative susceptibility gene for bipolar disorder, schizophrenia, and febrile seizures (2007), Proteins, 67, 732-742.
Organisms: Homo sapiens
Substrates and products: glycerol 2-phosphate + H2O -> glycerol + phosphate; L-myo-inositol 1-phosphate + H2O -> L-myo-inositol + phosphate
Metals and ions: Ca2+ (required)
Subunits: dimer (in solution, analytical ultracentrifugation)
Crystal structure: sitting drop vapour diffusion method, at 20°C, with 10 mM potassium dihydrogen phosphate, 15% PEG 8000, 20% glycerol, and 2 mM MgSO4 for crystal 1, 10 mM potassium dihydrogen phosphate, 12% PEG 8000, 20% glycerol, and 2 mM MgSO4 for crystal 2, 25 mM potassium dihydrogen phosphate, 14% PEG 8000, and 5 mM LiCl for crystal 3, and 8 mM potassium dihydrogen phosphate, 14% PEG 8000, 20% glycerol, and 5 mM CaCl2 for crystal 4
Cloning: expressed in Escherichia coli BL21(DE3)pLysS cells
Purification: HisTrap column chromatography, Mono Q column chromatography, and Superdex 75 gel filtration
Names used: IMPA2; myo-inositol monophosphatase; myo-inositol monophosphatase 2

Fu, J.; Peterson, K.; Guttieri, M.; Souza, E.; Raboy, V. Barley (Hordeum vulgare L.) inositol monophosphatase: gene structure and enzyme characteristics (2008), Plant Mol. Biol., 67, 629-642.
Organisms: Hordeum vulgare
Protein: B3DFH0 (cv. Harrington, wild-type and mutant)
Substrates and products: D-myo-inositol 1-phosphate + H2O -> D-myo-inositol + phosphate; DL-myo-inositol 1-phosphate + H2O -> DL-myo-inositol + phosphate; L-myo-inositol 1-phosphate + H2O -> L-myo-inositol + phosphate
Inhibitors (-): DL-myo-inositol 1-phosphate; Li+ (0-4 mM LiCl, 3 mM Li+ inhibits activity by approximately 50%, inhibition increases with Li+ concentration)
Ki: 3.84 mM for DL-myo-inositol 1-phosphate (recombinant protein)
KM: 0.0097 mM for DL-myo-inositol 1-phosphate (recombinant protein, 9.7 microM substrate, higher affinity as compared with reported Km values for other eukaryotic IMPases)
kcat: 1.29 s-1 for DL-myo-inositol 1-phosphate (recombinant protein)
Specific activity: initial characterization of the genomic structure including promoter elements, expression of the single copy IMP-1 gene, expression levels not significantly altered by abiotic stress treatments, catalytic properties well suited for a role in myo-inositol synthesis
Source tissue: leaf (4 week old plants); root (4 week old plants); seed (early development stage, wild-type and mutant plants)
Subunits: x * 37000, SDS-PAGE
Molecular weight: 37000 Da (SDS-PAGE)
Cloning: cDNA library screen, expression in Escherichia coli BL21(DE3), pCR4-TOPO, pET-28b vectors
Purification: gel filtration, recombinant protein
Names used: IMP-1 protein; IMPase

Siddique, S.; Endres, S.; Atkins, J.M.; Szakasits, D.; Wieczorek, K.; Hofmann, J.; Blaukopf, C.; Urwin, P.E.; Tenhaken, R.; Grundler, F.M.; Kreil, D.P.; Bohlmann, H. Myo-inositol oxygenase genes are involved in the development of syncytia induced by Heterodera schachtii in Arabidopsis roots (2009), New Phytol., 184, 457-472.
Organisms: Arabidopsis thaliana
Protein: HISN7 (Q6NPM8), IMPL1 (Q94F00), VTC4 (Q9M8S8) (HISN7 (Q6NPM8): syncytia induced by nematode Heterodera schachtii; IMPL1 (Q94F00): syncytia induced by nematode Heterodera schachtii; VTC4 (Q9M8S8): syncytia induced by nematode Heterodera schachtii)
Source tissue: root; seedling
Cloning: expression in Agrobacterium tumefaciens
Names used: inositol monophosphatase

Kalujnaia, S.; Cramb, G. Regulation of expression of the myo-inositol monophosphatase 1 gene in osmoregulatory tissues of the European eel Anguilla anguilla after seawater acclimation (2009), Ann. N. Y. Acad. Sci., 1163, 433-436.
Organisms: Anguilla anguilla
Expression: up-regulated (increase in mRNA expression in kidney and gill after 2 days after transfer from freshwater to seawater, no expression detected in the intestine)
Source tissue: gill; kidney
Names used: myo-inositol monophosphatase 1

Andreassi, C.; Zimmermann, C.; Mitter, R.; Fusco, S.; Devita, S.; Saiardi, A.; Riccio, A. An NGF-responsive element targets myo-inositol monophosphatase-1 mRNA to sympathetic neuron axons (2010), Nat. Neurosci., 13, 291-301.
Organisms: Rattus norvegicus
Protein: Impa1 (P97697)
Localisation: axon
Names used: myo-inositol monophosphatase-1

Bhattacharyya, S.; Dutta, D.; Ghosh, A.K.; Das, A.K. Cloning, overexpression, purification, crystallization and preliminary X-ray diffraction analysis of an inositol monophosphatase family protein (SAS2203) from Staphylococcus aureus MSSA476 (2011), Acta Crystallogr. Sect. F, 67, 471-474.
Organisms: Staphylococcus aureus, Staphylococcus aureus MSSA476
Protein: A0A1I9GET0 (gene sas2203) [Staphylococcus aureus, Staphylococcus aureus MSSA476]
Crystal structure: purified recombinant enzyme, sitting drop vapour diffusion method, 24 mg/ml protein in 10 mM Tris-HCl pH 8.0, 50 mM NaCl, 2 mM MgCl2, 5mM DTT is mixed with crystallization solution containing 0.2 M Li2SO4, 20% PEG 3350, 0.1 M HEPES, pH 7.0, method optimization, X-ray diffraction structure determination and analysis at 2.6 A resolution [Staphylococcus aureus]
Cloning: gene sas2203, DNA and amino acid sequence determination and analysis, recombinant expression of the His-tagged enzyme in Escherichia coli strain M15 [Staphylococcus aureus]
Purification: recombinant His-tagged enzyme to homogeneity from Escherichia coli strain M15 by nickel affinity chromatography and gel filtration [Staphylococcus aureus]
Names used: IMPase [Staphylococcus aureus]; inositol monophosphatase [Staphylococcus aureus]; the enzyme belongs to the FIG superfamily of proteins [Staphylococcus aureus]; SAS2203 [Staphylococcus aureus]

Movahedzadeh, F.; Wheeler, P.R.; Dinadayala, P.; Av-Gay, Y.; Parish, T.; Daffe, M.; Stoker, N.G. Inositol monophosphate phosphatase genes of Mycobacterium tuberculosis (2010), BMC Microbiol., 10, 50.
Organisms: Mycobacterium tuberculosis, Mycobacterium tuberculosis H37Rv, ATCC 25618
Protein: genes impA or Rv1604, and impC or Rv3137 [Mycobacterium tuberculosis, Mycobacterium tuberculosis H37Rv, ATCC 25618]
Natural substrates and products: inositol 1-phosphate + H2O -> myo-inositol + phosphate [Mycobacterium tuberculosis, Mycobacterium tuberculosis H37Rv, ATCC 25618]
Substrates and products: myo-inositol 1-phosphate + H2O -> myo-inositol + phosphate [Mycobacterium tuberculosis, Mycobacterium tuberculosis H37Rv, ATCC 25618]
Function: physiological function (Mycobacteria use inositol in phosphatidylinositol, for anchoring lipoarabinomannan, lipomannan, and phosphatidylinosotol mannosides in the cell envelope, and for the production of mycothiol, which maintains the redox balance of the cell. The protein encoded by gene impA is partly responsible for inositol synthesis, while the impC encoded protein is essential, overview) [Mycobacterium tuberculosis]
Variants: D86N (site-directed mutagenesis of gene impC) [Mycobacterium tuberculosis]; construction of deletion mutants of genes impC and impA [Mycobacterium tuberculosis]
pH optimum: 8 (assay at) [Mycobacterium tuberculosis]
Temperature optimum: 37 °C (assay at) [Mycobacterium tuberculosis]
Cloning: genes impA and impC, genetic analysis of the four IMPase homologues that are present in the Mycobacterium tuberculosis genome, real-time quantitative PCR expression analysis [Mycobacterium tuberculosis]
Names used: IMPase [Mycobacterium tuberculosis]; inositol monophosphate phosphatase [Mycobacterium tuberculosis]